tRNA methylation by METTL2A and regulation by threonylcarbamoylation of OSGEP (Human)
GO-CAM causal activity model. Organism: Homo sapiens.

Activities:
1. tRNA N(6)-L-threonylcarbamoyladenine synthase activity, enabled by OSGEP [direct assay: PMID 28805828]
   input: tRNA(Thr) [PMID 28805828]
   occurs in: cytoplasm [PMID 28805828]
   part of: tRNA modification [PMID 28805828]
   is causally upstream of, positive effect (+) step 2 (METTL2A tRNA (cytidine-N3)-methyltransferase activity) [direct assay: PMID 34268557]
2. tRNA (cytidine-N3)-methyltransferase activity, enabled by METTL2A [direct assay: PMID 34268557]
   input: tRNA(Thr) [PMID 34268557]
   occurs in: cytoplasm [PMID 34268557]
   part of: tRNA modification [PMID 34268557]

Gene products: METTL2A, OSGEP